# HSPG signalling
Organism: Homo sapiens
Source: CellChatDB v2

Ligand -> receptor pairs (+ joins subunits):
HSPG2 -> DAG1 (ecm-receptor; KEGG: hsa04512)

Ligand-side genes: HSPG2 (Basement membrane-specific heparan sulfate proteoglycan core protein)
Receptor genes: DAG1 (Dystroglycan 1)